MNXR190970: CDP-ethanolamine: diacylglycerol ethanolamine phosphotransferase (18:1(11Z)/18:1(9Z))

Reaction: CMP (MNXM1103302) + PE(18:1(11Z)/18:1(9Z)) (MNXM71649) = CDP-ethanolamine (MNXM1103456) + 1,2-Diacyl-sn-glycerol (1-(11Z)-octadecenoyl,2-(9Z)-octadecenoyl, 18:1(11Z)/18:1(9Z)) (MNXM145566)
Not balanced or not checked.
Compounds:
- CMP (MNXM1103302; chebi:60377), C9H12N3O8P, charge -2, SMILES NC1=NC(=O)N([C@@H]2O[C@H](COP(=O)([O-])[O-])[C@@H](O)[C@H]2O)C=C1
- PE(18:1(11Z)/18:1(9Z)) (MNXM71649; chebi:170416), C41H78NO8P, charge 0, SMILES CCCCCC/C=C\CCCCCCCCCC(=O)OC[C@H](COP(=O)(O)OCCN)OC(=O)CCCCCCC/C=C\CCCCCCCC
- CDP-ethanolamine (MNXM1103456; chebi:57876), C11H19N4O11P2, charge -1, SMILES NC1=NC(=O)N([C@@H]2O[C@H](COP(=O)([O-])OP(=O)([O-])OCC[NH3+])[C@@H](O)[C@H]2O)C=C1
- 1,2-Diacyl-sn-glycerol (1-(11Z)-octadecenoyl,2-(9Z)-octadecenoyl, 18:1(11Z)/18:1(9Z)) (MNXM145566; biggM:12dgr18111Z1819Z)

The same reaction in each source database:
- BiGG ETHAPT18111Z1819Z (CDP-ethanolamine: diacylglycerol ethanolamine phosphotransferase (18:1(11Z)/18:1(9Z))): CMP C9H12N3O8P + H+ + Phosphatidylethanolamine (18:1(11Z)/18:1(9Z)) = CDPethanolamine C11H19N4O11P2 + 1,2-Diacyl-sn-glycerol (1-(11Z)-octadecenoyl,2-(9Z)-octadecenoyl, 18:1(11Z)/18:1(9Z))
- ModelSEED rxn35162 (CDP-ethanolamine: diacylglycerol ethanolamine phosphotransferase (18:1(11Z)/18:1(9Z)); R_ETHAPT18111Z1819Z): CDPethanolamine + 1,2-Diacyl-sn-glycerol (1-(11Z)-octadecenoyl,2-(9Z)-octadecenoyl, 18:1(11Z)/18:1(9Z)) = CMP + H+ + phosphatidylethanolamine (18:1(11Z)/18:1(9Z))
